Relations of Homo sapiens DDX18 in Comparative Toxicogenomics Database, through Pathway Commons
Gene-to-gene relations here were derived automatically, often by joining two papers through a shared chemical. They need not mean that one gene acts on the other.

DDX18 has its expression controlled by FGF2 [PMID 37664457].
DDX18 has its state changed by OGA.
DDX18 is affected by 1-chloro-2,4-dinitrobenzene; 17beta-estradiol [PMID 31614463]; 2,2',4,4'-Tetrabromodiphenyl ether [PMID 31675489]; 2,4,6-tribromophenol [PMID 31675489]; 2-methylcholine [PMID 21179406]; 3,3',5,5'-tetrabromobisphenol A [PMID 31675489]; 4,4'-sulfonyldiphenol [PMID 34186270]; CGP 52608 [PMID 28238834]; FR900359 [PMID 37730182]; Lactic Acid [PMID 30851411]; Selenium [PMID 19244175]; Vitamin E [PMID 19244175]; acetylsalicylic acid [PMID 11906190]; all-trans-retinoic acid [PMID 15498508, 16140955, 23724009]; aristolochic acid A [PMID 33212167]; atrazine [PMID 22378314]; bisphenol A [PMID 37567409]; caffeine [PMID 35688186]; cannabidiol [PMID 27918106]; cisplatin [PMID 27392435]; cyclosporin A [PMID 20106945]; decabromodiphenyl ether [PMID 31675489]; dicrotophos [PMID 28302478]; disodium selenite [PMID 18175754]; enzyme inhibitor [PMID 23301498].
DDX18 is affected by ethyl methanesulfonate [PMID 23649840]; formaldehyde [PMID 23649840]; ivermectin [PMID 32959892]; methyl methanesulfonate [PMID 23649840]; paracetamol [PMID 21420995]; ribonucleotide; sunitinib [PMID 31533062]; tamibarotene [PMID 15498508]; temozolomide [PMID 31758290]; thiophenes [PMID 16140955].
DDX18 is in a complex with RORA.